Peptide methionine sulfoxide reductase MsrA (gene MSRA, UniProt Q8DYH1, HMDBP13679); also called Protein-methionine-S-oxide reductase, Peptide-methionine (S)-S-oxide reductase, Peptide Met(O) reductase

Organism: Streptococcus agalactiae 2603V/R
EC: 1.8.4.11
Specific function: Has an important function as a repair enzyme for proteins that have been inactivated by oxidation. Catalyzes the reversible oxidation-reduction of methionine sulfoxide in proteins to methionine.
Domains: PMSR (PF01625)

Gene Ontology:
Biological process: cellular protein modification process
Molecular function: L-methionine:thioredoxin-disulfide S-oxidoreductase activity; peptide-methionine (S)-S-oxide reductase activity

References:
PMID 12200547